Curated chemical-gene interactions, Comparative Toxicogenomics Database
Organism: Rattus norvegicus

Interactions in context:
- [CYP2C6 protein results in increased metabolism of mono-(2-ethylhexyl)phthalate] which results in increased chemical synthesis of the compound (PMID 22186153, 23545481)
- [CYP3A2 protein results in increased metabolism of mono-(2-ethylhexyl)phthalate] which results in increased chemical synthesis of the compound (PMID 23545481)

Compound: mono(2-ethyl-5-oxohexyl)phthalate (MeSH C080276)
